An enzyme

[Reaction]
  Exohydrolysis of the alpha-D-GalA-(1->2)-alpha-L-Rha bond in rhamnogalacturonan oligosaccharides with initial inversion of configuration releasing D-galacturonic acid from the non-reducing end of rhamnogalacturonan oligosaccharides.

The enzyme described above: rhamnogalacturonan galacturonohydrolase
EC 3.2.1.173
Class: Hydrolases > Glycosylases > Glycosidases, i.e. enzymes that hydrolyse O- and S-glycosyl compounds
Systematic name: rhamnogalacturonan oligosaccharide alpha-D-GalA-(1->2)-alpha-L-Rha galacturonohydrolase
Also called: RG-galacturonohydrolase

[Comment]
  The enzyme is part of the degradation system for rhamnogalacturonan I in Aspergillus aculeatus.

[History]
  EC 3.2.1.173 created 2011

[References]
  Mutter M et al. Rhamnogalacturonan alpha-d-galactopyranosyluronohydrolase. An enzyme that specifically removes the terminal nonreducing galacturonosyl residue in rhamnogalacturonan regions of pectin Plant Physiol 117:153-63 (1998) PMID:9576784
